Peptidoglycan biosynthesis in an organism that the file does not name
Subsystem of Published model iCB925, a genome-scale metabolic model of an organism that the file does not name. It holds 2 reactions and 2 genes.
The model file names no subsystems; reactions are grouped by the subsystem or pathway that their identifiers have in BiGG, VMH, KEGG or MetaCyc, so a group may be only a fragment of its pathway.

- acmama + h2o → acmam + ala-L in the cytoplasm. N-acetylmuramoyl-L-alanine amidase (EC 3.5.1.28), encoded by Cbei_4698 or Cbei_4699.
- 1.108 26dap-M + 1.108 ala-L + 1.108 alaala + 4.432 atp + 1.108 glu-L + 4.432 h2o + 1.066 uacgam + 1.066 uamr → 4.432 adp + 1.108 ala-D + peptido_met + 4.432 pi + 1.108 udp + 1.108 ump in the cytoplasm. PEPTIDO, no gene assigned.

Genes: Cbei_4698, Cbei_4699